MNXR172398: protein-arginine deiminase

Reaction: 9-Citrulline bradykinin + NH4(+) = bradykinin + H2O
Not balanced or not checked.
Compounds:
- 9-Citrulline bradykinin (MNXM1099881; sabiorkM:30416)
- NH4(+) (MNXM729302; chebi:28938), H4N, charge 1, SMILES [H][N+]([H])([H])[H]
- bradykinin (MNXM2505; chebi:132988), C50H75N15O11, charge 2, SMILES NC(=[NH2+])NCCC[C@H](NC(=O)[C@H](CC1=CC=CC=C1)NC(=O)[C@@H]1CCCN1C(=O)[C@H](CO)NC(=O)[C@H](CC1=CC=CC=C1)NC(=O)CNC(=O)[C@@H]1CCCN1C(=O)[C@@H]1CCCN1C(=O)[C@@H]([NH3+])CCCNC(N)=[NH2+])C(=O)[O-]
- H2O (WATER; mnx:WATER), H2O, charge 0, SMILES [H]O[H]
EC numbers: 3.5.3.15 (protein-arginine deiminase)

The same reaction in each source database:
- SABIO-RK 14545: H2O + Bradykinin = NH3 + 9-Citrulline bradykinin
